Data on one enzyme class from the literature (BRENDA)
Reaction: agroclavine + NADP+ = 6,8-dimethyl-6,7,8,9-tetradehydroergoline + NADPH + H+
Substrates and products in Claviceps purpurea: chanoclavine-I aldehyde + NADH + H+ -> agroclavine + NAD+ (54% conversion compared to NADPH, in the presence of reduced glutathione) [Matuschek 2011]; chanoclavine-I aldehyde + NADH + H+ -> agroclavine + NAD+ (the reaction occurs only in the presence of reduced glutathione (conversion rate of 54%)) [Matuschek 2011]; chanoclavine-I aldehyde + NADPH + H+ -> agroclavine + NADP+ (the reaction occurs only in the presence of reduced glutathione or beta-mercaptoethanol or dithiothreitol) [Matuschek 2011]; chanoclavine-I aldehyde + NADPH + H+ -> agroclavine + NADP+ (the reaction occurs only in the presence of the thiolation agents reduced glutathione (conversion rate of 59%) or 2-mercaptoethanol (conversion rate of 99%) and dithiothreitol (conversion rate of 67%). No product formation is detected in the incubation mixture with L-ascorbic acid instead of GSH) [Matuschek 2011]; chanoclavine-I aldehyde + GSH + NADPH + H+ -> agroclavine + GSSG + NADP+ (the reaction occurs only in the presence of reduced glutathione) [Matuschek 2012]; chanoclavine-I aldehyde + NADPH + H+ -> festuclavine + pyroclavine + NADP+ [Matuschek 2012]
Cofactors in Claviceps purpurea: NADH [Matuschek 2011]; NADPH [Matuschek 2011]; FMN [Matuschek 2012]; NADPH (NADPH is a better electron donor than NADH) [Matuschek 2012]
Activators (+) in Claviceps purpurea: reduced glutathione (required for activity) [Matuschek 2011]
Subunits in Claviceps purpurea: x * 30000, His-tagged enzyme, SDS-PAGE [Matuschek 2011]; x * 31900, calculated from amino acid sequence [Matuschek 2011]; monomer (1 * 30000, His-tagged enzyme, SDS-PAGE) [Matuschek 2011]; monomer (1 * 31900, native enzyme, calculated from amino acid sequence) [Matuschek 2011]; monomer (1 * 33300, His-tagged enzyme, calculated from amino acid sequence) [Matuschek 2011]
Molecular weight in Claviceps purpurea: 30000 Da (1 * 30000, His-tagged enzyme, SDS-PAGE) [Matuschek 2011]; 30000 Da (x * 30000, His-tagged enzyme, SDS-PAGE) [Matuschek 2011]; 31900 Da (1 * 31900, native enzyme, calculated from amino acid sequence) [Matuschek 2011]; 31900 Da (x * 31900, calculated from amino acid sequence) [Matuschek 2011]; 33300 Da (1 * 33300, His-tagged enzyme, calculated from amino acid sequence) [Matuschek 2011]
Cloning in Claviceps purpurea: expressed in Escherichia coli BXL1 Blue MRF cells [Matuschek 2011]; expressed in Escherichia coli strain XL1 Blue MRF [Matuschek 2011]
Purification in Claviceps purpurea: Ni-NTA agarose column chromatography [Matuschek 2011]
Substrates and products in Aspergillus fumigatus: (8beta,10beta)-6-amino-8-methyl-6,7-didehydroergolin-6-ium + NADPH + H+ -> festuclavine + NADP+ [Cheng 2010]; 6,8-dimethyl-6,7,8,9-tetradehydroergoline + NADPH + H+ -> agroclavine + NADP+ [Cheng 2010]
Cofactors in Aspergillus fumigatus: NADPH (dependent on) [Cheng 2010]

Enzyme: EC 1.5.1.46: agroclavine dehydrogenase.
Class: Oxidoreductases > Acting on the CH-NH group of donors > With NAD+ or NADP+ as acceptor
Synonyms: agroclavine synthase, EasG
MetaCyc pathways: ergotamine biosynthesis
Protein in Claviceps purpurea: easG (P0CT21) [Matuschek 2011]; studied in [Matuschek 2012]
Names used in Claviceps purpurea: agroclavine synthase [Matuschek 2011, Matuschek 2012]; EasG [Matuschek 2011, Matuschek 2012]
Protein in Aspergillus fumigatus: studied in [Cheng 2010]
Names used in Aspergillus fumigatus: EasG [Cheng 2010]

References:
[Cheng 2010] Cheng, J.; Coyle, C.; Panaccione, D.; O’Connor, S. Controlling a structural branch point in ergot alkaloid biosynthesis (2010), J. Am. Chem. Soc., 132, 12835-12837.
[Matuschek 2011] Matuschek, M.; Wallwey, C.; Xie, X.; Li, S.M. New insights into ergot alkaloid biosynthesis in Claviceps purpurea: an agroclavine synthase EasG catalyses, via a non-enzymatic adduct with reduced glutathione, the conversion of chanoclavine-I aldehyde to agroclavine (2011), Org. Biomol. Chem., 9, 4328-4335.
[Matuschek 2012] Matuschek, M.; Wallwey, C.; Wollinsky, B.; Xie, X.; Li, S. In vitro conversion of chanoclavine-I aldehyde to the stereoisomers festuclavine and pyroclavine controlled by the second reduction step (2012), RSC Adv., 2, 3662-3669.